MNXR201966: reaction in the MetaNetX namespace

Reaction: UDP (MNXM1102128) [side 1] + ATP (MNXM3) [side 2] = UDP (MNXM1102128) [side 2] + ATP (MNXM3) [side 1]
Mass and charge balanced. Transport between compartments.
Compounds:
- UDP (MNXM1102128; chebi:58223), C9H11N2O12P2, charge -3, SMILES O=C1C=CN([C@@H]2O[C@H](COP(=O)([O-])OP(=O)([O-])[O-])[C@@H](O)[C@H]2O)C(=O)N1
- ATP (MNXM3; chebi:30616), C10H12N5O13P3, charge -4, SMILES NC1=NC=NC2=C1N=CN2[C@@H]1O[C@H](COP(=O)([O-])OP(=O)([O-])OP(=O)([O-])[O-])[C@@H](O)[C@H]1O

The same reaction in each source database:
- Rhea 73707: UDP(out) + ATP(in) = UDP(in) + ATP(out)
